Organism: Homo sapiens
Source: HTRIdb
Content: experimentally verified transcription factor binding to human genes, grouped by technique and paper

Chromatin Immunoprecipitation, PMID 12794134 (1):
JAK3

Chromatin Immunoprecipitation, PMID 19340300 (1):
- CDKN2A (cyclin dependent kinase inhibitor 2A)

Transcription factor: ETS2 (ETS proto-oncogene 2, transcription factor)
